Caption: A hypothetical model of uniconazole on physiological and genome-wide gene expression profiling in industrial hemp seedlings under drought stress. The large ellipse indicates the whole metabolic pathway, the small ellipse represents physiological index, box means differentially expressed genes. The image was drawn by using Adobe Illustrator CC2020 (Adobe Systems Inc, San Jos, CA, USA).
Paper: Physiological and transcriptome analyses for assessing the effects of exogenous uniconazole on drought tolerance in hemp (Cannabis sativa L.). Ying Jiang, et al. Sci Rep. 2021;11:14476. PMC8280108, F8
Pathway figure: Physiological and transcriptome analyses for assessing the effects of exogenous uniconazole on drought tolerance in hemp (Cannabis sativa L.)
